Organism: Bacteroides thetaiotaomicron (strain ATCC 29148 / DSM 2079 / JCM 5827 / CCUG 10774 / NCTC 10582 / VPI-5482 / E50)

Sub-pathway: acetyl-CoA from acetate
Step 1 of 2: Acetate kinase, gene ackA (BT_3693), UniProt Q8A1G8, EC 2.7.2.1
  acetate + ATP = acetyl phosphate + ADP [RHEA:11352]
  Cofactors: Mg(2+), Mn(2+)
  Location: Cytoplasm
  Evidence for the pathway: by sequence model

Pathway: acetyl-CoA biosynthesis (metabolic intermediate biosynthesis) in Bacteroides thetaiotaomicron (strain ATCC 29148 / DSM 2079 / JCM 5827 / CCUG 10774 / NCTC 10582 / VPI-5482 / E50).
